ALDH18A1: innate immunity interactions
Curated in InnateDB. Organism: Homo sapiens.

- ADRB2 physically associates with ALDH18A1 (P5CS) (physical association). coimmunoprecipitation, epithelial cell, embryonic kidney cell line, PMID 23798571